Organism: Homo sapiens

Regulation collected from pathway and interaction resources:
SRPK1 (SRSF protein kinase 1) acts on [this gene product] [HINT, HPRD, Lit-BM-17, PhosphoPoint, SPIKE; PMID 11509566, 19674106, 21130767]
ATM (Serine-protein kinase ATM) acts on [this gene product] [SPIKE; PMID 17525332]
BRCA1 (Breast cancer type 1 susceptibility protein) activates [this gene product] [SIGNOR; PMID 21950761]
STK4 (Serine/threonine-protein kinase 4) inhibits [this gene product] [SIGNOR; PMID 23893242]
AR (Androgen receptor) induces transcription of [this gene product] [ExTRI, HTRIdb; PMID 23893242, 20610535]
E2F1 (Transcription factor E2F1) induces transcription of [this gene product] [DoRothEA-A, HTRI, HTRIdb, PAZAR, DoRothEA confidence A; PMID 12629508]
Binding partners, no direction known: ABHD16A [HPRD, SPIKE; PMID 14667819, 17145710]; CHD3 [HPRD, SPIKE; PMID 16169070]; CYCS [HPRD, SPIKE; PMID 11784858, 16713569]; EREG [Cui2007, Wang]; HNRNPA1 [BioGRID, HINT, HPRD; PMID 10212141, 26496610]; HNRNPD [HPRD, Lit-BM-17; PMID 10933876]; HNRNPK [HPRD, SPIKE; PMID 10809782, 16713569]; MAP1LC3B [HINT, Lit-BM-17; PMID 20562859, 21900206]; RB1CC1 [SPIKE; PMID 20562859]; SAFB2 [HPRD, Lit-BM-17; PMID 12660241]; SREK1 [HPRD, InnateDB; PMID 14559993]; TAF15 [HPRD, Lit-BM-17; PMID 15066997]

Intercellular roles and location: intracellular
NetPath pathways: Oncostatin-M (OSM)

Target: SAFB
Identifier: Q15424
Protein name: Scaffold attachment factor B1